Lipopolysaccharide biosynthesis in Pseudomonas fluorescens (strain ATCC BAA-477 / NRRL B-23932 / Pf-5)

Class: Bacterial outer membrane biogenesis

Member: Bifunctional polymyxin resistance protein ArnA, gene arnA (PFL_3045), UniProt Q4KC82, EC 2.1.2.13, 1.1.1.305
  UDP-alpha-D-glucuronate + NAD(+) = UDP-beta-L-threo-pentopyranos-4-ulose + CO2 + NADH [RHEA:24702]
  UDP-4-amino-4-deoxy-beta-L-arabinose + (6R)-10-formyltetrahydrofolate = UDP-4-deoxy-4-formamido-beta-L-arabinose + (6S)-5,6,7,8-tetrahydrofolate + H(+) [RHEA:24706]
  Evidence for the pathway: by sequence model
Member: UDP-4-amino-4-deoxy-L-arabinose--oxoglutarate aminotransferase, gene arnB (PFL_3043), UniProt Q4KC84, EC 2.6.1.87
  UDP-4-amino-4-deoxy-beta-L-arabinose + 2-oxoglutarate = UDP-beta-L-threo-pentopyranos-4-ulose + L-glutamate [RHEA:24710]
  Cofactors: pyridoxal 5'-phosphate
  Evidence for the pathway: by sequence model
Member: Undecaprenyl-phosphate 4-deoxy-4-formamido-L-arabinose transferase, gene arnC (PFL_3044), UniProt Q4KC83, EC 2.4.2.53
  UDP-4-deoxy-4-formamido-beta-L-arabinose + di-trans,octa-cis-undecaprenyl phosphate = 4-deoxy-4-formamido-alpha-L-arabinopyranosyl di-trans,octa-cis-undecaprenyl phosphate + UDP [RHEA:27722]
  Location: Cell inner membrane; Multi-pass membrane protein
  Evidence for the pathway: by sequence model
Member: Probable 4-deoxy-4-formamido-L-arabinose-phosphoundecaprenol deformylase ArnD, gene arnD (PFL_3046), UniProt Q4KC81, EC 3.5.1.n3
  4-deoxy-4-formamido-alpha-L-arabinopyranosyl di-trans,octa-cis-undecaprenyl phosphate + H2O = 4-amino-4-deoxy-alpha-L-arabinopyranosyl di-trans,octa-cis-undecaprenyl phosphate + formate [RHEA:27734]
  Evidence for the pathway: by sequence model
Member: Probable 4-amino-4-deoxy-L-arabinose-phosphoundecaprenol flippase subunit ArnE, gene arnE (PFL_3048), UniProt Q4KC79
  Location: Cell inner membrane; Multi-pass membrane protein
  Function: Translocates 4-amino-4-deoxy-L-arabinose-phosphoundecaprenol (alpha-L-Ara4N-phosphoundecaprenol) from the cytoplasmic to the periplasmic side of the inner membrane.
  Evidence for the pathway: by sequence model
Member: Probable 4-amino-4-deoxy-L-arabinose-phosphoundecaprenol flippase subunit ArnF, gene arnF (PFL_3049), UniProt Q4KC78
  Location: Cell inner membrane; Multi-pass membrane protein
  Function: Translocates 4-amino-4-deoxy-L-arabinose-phosphoundecaprenol (alpha-L-Ara4N-phosphoundecaprenol) from the cytoplasmic to the periplasmic side of the inner membrane.
  Evidence for the pathway: by sequence model
Member: 2-dehydro-3-deoxyphosphooctonate aldolase, gene kdsA (PFL_1195), UniProt Q4KHF7, EC 2.5.1.55
  D-arabinose 5-phosphate + phosphoenolpyruvate + H2O = 3-deoxy-alpha-D-manno-2-octulosonate-8-phosphate + phosphate [RHEA:14053]
  Location: Cytoplasm
  Evidence for the pathway: by sequence model
Member: 3-deoxy-manno-octulosonate cytidylyltransferase, gene kdsB (PFL_1780), UniProt Q4KFT3, EC 2.7.7.38
  3-deoxy-alpha-D-manno-oct-2-ulosonate + CTP = CMP-3-deoxy-beta-D-manno-octulosonate + diphosphate [RHEA:23448]
  Location: Cytoplasm
  Function: Activates KDO (a required 8-carbon sugar) for incorporation into bacterial lipopolysaccharide in Gram-negative bacteria.
  Evidence for the pathway: by sequence model
